Relations of Homo sapiens IGSF9 in Comparative Toxicogenomics Database, through Pathway Commons
This database curates links between chemicals and genes. Its gene-to-gene pairs are inferred by rule, often only because both genes are linked to the same chemical, so the cited papers may not show a direct effect.

IGSF9 has its expression controlled by ESR2 [PMID 20404318].
IGSF9 is affected by 17beta-estradiol [PMID 20404318, 32145629, 35192832, 36828454]; 2-methylcholine [PMID 21179406]; Aflatoxin B2 alpha [PMID 30157460]; CGP 52608 [PMID 28238834]; N-Nitrosopyrrolidine [PMID 32234424]; O-methyleugenol [PMID 32234424]; Resveratrol [PMID 23557933]; acrolein [PMID 32699268, 32845096]; acrylamide [PMID 32763439]; aflatoxin B1 [PMID 27153756, 30157460]; alpha-pinene [PMID 32699268]; benzo[a]pyrene [PMID 27901495, 30157460, 32234424]; benzo[e]pyrene [PMID 30157460]; bisphenol A [PMID 32145629, 32622090, 35192832, 36828454]; butanal [PMID 26079696]; calcitriol [PMID 21592394, 26485663]; diazinon [PMID 22964155]; doxorubicin [PMID 30031762]; enniatin [PMID 36016515]; hydrogen peroxide [PMID 20044591]; iron dichloride [PMID 35984750]; lead(0) [PMID 28903495]; methapyrilene [PMID 30157460]; methylarsonous acid [PMID 22108045]; ozone [PMID 32699268, 32845096].
IGSF9 is affected by sodium arsenite [PMID 29301061]; sunitinib [PMID 31533062]; testosterone [PMID 21592394]; tunicamycin [PMID 22378314]; valproic acid [PMID 23179753, 25979313, 28001369, 29154799]; volatile organic compound [PMID 32699268]; zearalenone [PMID 36828454].
IGSF9 is in a complex with RORA.